Organism: Pseudomonas syringae pv. tomato (strain ATCC BAA-871 / DC3000)

Sub-pathway: pyridoxal 5'-phosphate from pyridoxal
Step 1 of 1: Pyridoxal kinase PdxY, gene pdxY (PSPTO_5521), UniProt Q87TZ6, EC 2.7.1.35
  pyridoxal + ATP = pyridoxal 5'-phosphate + ADP + H(+) [RHEA:10224]
  Cofactors: Mg(2+)
  Function: Pyridoxal kinase involved in the salvage pathway of pyridoxal 5'-phosphate (PLP). Catalyzes the phosphorylation of pyridoxal to PLP.
  Evidence for the pathway: by sequence model

Sub-pathway: pyridoxal 5'-phosphate from pyridoxamine 5'-phosphate
Step 1 of 1: Pyridoxine/pyridoxamine 5'-phosphate oxidase, gene pdxH (PSPTO_4116), UniProt Q87XR0, EC 1.4.3.5
  pyridoxamine 5'-phosphate + O2 + H2O = pyridoxal 5'-phosphate + H2O2 + NH4(+) [RHEA:15817]
  pyridoxine 5'-phosphate + O2 = pyridoxal 5'-phosphate + H2O2 [RHEA:15149]
  Cofactors: FMN
  Evidence for the pathway: by sequence model

Sub-pathway: pyridoxal 5'-phosphate from pyridoxine 5'-phosphate
Step 1 of 1: Pyridoxine/pyridoxamine 5'-phosphate oxidase, gene pdxH (PSPTO_4116), UniProt Q87XR0, EC 1.4.3.5
  pyridoxamine 5'-phosphate + O2 + H2O = pyridoxal 5'-phosphate + H2O2 + NH4(+) [RHEA:15817]
  pyridoxine 5'-phosphate + O2 = pyridoxal 5'-phosphate + H2O2 [RHEA:15149]
  Cofactors: FMN
  Evidence for the pathway: by sequence model

Pathway: pyridoxal 5'-phosphate salvage (cofactor metabolism) in Pseudomonas syringae pv. tomato (strain ATCC BAA-871 / DC3000).
